Reaction: CDP + Phosphocreatine <-> CTP + Creatine (SABIO-RK)
MetaNetX Reaction: MNXR129756

Homo sapiens: creatine kinase (EC 2.7.3.2).
  CDP + Phosphocreatine => Creatine + CTP; pH 7.5, 37 °C; Vmax/Km(CDP) 0.00075 l g^-1 s^-1, Km(CDP) 0.00388 ± 0.00044 M, concentration(Phosphocreatine) 0.005 M, Vmax 2.9e-06 ± 2.667e-07 mol s^-1 g^-1